UBR1 (SGD:S000003416)
Organism: Saccharomyces cerevisiae S288C
Type: Gene Ontology causal activity model

Annotated activities:
- UBR1 acts in ubiquitin-dependent protein catabolic process via the N-end rule pathway [mutant phenotype: PMID 2209542]
- UBR1 acts in cytoplasm protein quality control by the ubiquitin-proteasome system (part of cellular response to unfolded protein; input TPK2) [mutant phenotype: PMID 20462952]
- UBR1 acts in protein monoubiquitination [direct assay: PMID 20462952]
- UBR1 acts in regulation of dipeptide transport [mutant phenotype: PMID 9427760]
- UBR1 acts in protein polyubiquitination [mutant phenotype: PMID 2209542]
- UBR1 acts in cytoplasm protein quality control by the ubiquitin-proteasome system (input TPK2) [genetic interaction: PMID 20462952]
- UBR1 acts in stress-induced homeostatically regulated protein degradation pathway [mutant phenotype: PMID 29861160]
- UBR1 acts in cytoplasm protein quality control by the ubiquitin-proteasome system [mutant phenotype: PMID 20080635]
- UBR1 acts in cytoplasm protein quality control by the ubiquitin-proteasome system (part of cellular response to unfolded protein) [genetic interaction: PMID 20462952]
- UBR1 acts in mitochondria-associated ubiquitin-dependent protein catabolic process [mutant phenotype: PMID 32118579]
- UBR1 acts in ribosome-associated ubiquitin-dependent protein catabolic process [mutant phenotype: PMID 23358411]
- UBR1 acts in ERAD pathway [mutant phenotype: PMID 23988329]
- UBR1 has proteasome regulatory particle binding; input RPN2 [physical interaction: PMID 10688918]
- UBR1 has proteasome regulatory particle binding; input RPT1 [physical interaction: PMID 10688918]
- UBR1 has proteasome regulatory particle binding; input RPT6 [physical interaction: PMID 10688918]
- UBR1 has ubiquitin-protein transferase activity [mutant phenotype: PMID 10581257]
- UBR1 has zinc ion binding [automatically integrated combinatorial: PMID 30358795]
Other statements:
- UBR1 (located in cytoplasm) [genetic interaction: PMID 20080635]
- UBR1 (part of UBR1-RAD6 ubiquitin ligase complex) [physical interaction: PMID 1651502]
- UBR1 (part of proteasome regulatory particle, base subcomplex) [physical interaction: PMID 10688918]